2,3,4,5-Tetrahydro-7,8-dihydroxy-1-phenyl-1H-3-benzazepine
Mus musculus, Comparative Toxicogenomics Database, MeSH D015647

2,3,4,5-Tetrahydro-7,8-dihydroxy-1-phenyl-1H-3-benzazepine results in increased expression of mRNA:
- Fos (PMID 10432116)
- Ngf (PMID 12770616)

2,3,4,5-Tetrahydro-7,8-dihydroxy-1-phenyl-1H-3-benzazepine results in increased secretion of protein:
- Gdnf, Ngf (PMID 12770616)

Interactions in context:
- ADCY5 protein results in increased susceptibility to 2,3,4,5-Tetrahydro-7,8-dihydroxy-1-phenyl-1H-3-benzazepine (PMID 12223546)
- [2,3,4,5-Tetrahydro-7,8-dihydroxy-1-phenyl-1H-3-benzazepine binds to and results in increased activity of DRD1 protein] which results in increased susceptibility to Pilocarpine (PMID 7906944)
- [[2,3,4,5-Tetrahydro-7,8-dihydroxy-1-phenyl-1H-3-benzazepine co-treated with Dizocilpine Maleate] co-treated with [1-hydroxy-3-amino-2-pyrrolidone results in increased activity of DRD1 protein]] results in increased susceptibility to Pilocarpine (PMID 7906944)
- DRD2 affects the susceptibility to [2,3,4,5-Tetrahydro-7,8-dihydroxy-1-phenyl-1H-3-benzazepine co-treated with Quinpirole] (PMID 9547254)
- BP 897 promotes the reaction [2,3,4,5-Tetrahydro-7,8-dihydroxy-1-phenyl-1H-3-benzazepine results in increased expression of FOS mRNA] (PMID 10432116)
- NPY protein results in decreased susceptibility to [2,3,4,5-Tetrahydro-7,8-dihydroxy-1-phenyl-1H-3-benzazepine co-treated with Quinpirole] (PMID 12183048)

Effects on cell and tissue processes:
- 2,3,4,5-Tetrahydro-7,8-dihydroxy-1-phenyl-1H-3-benzazepine inhibits the reaction [methylmercuric chloride results in increased cell death], in Cerebral Cortex, Neurons, Cells, Cultured (PMID 30075218)
- 2,3,4,5-Tetrahydro-7,8-dihydroxy-1-phenyl-1H-3-benzazepine results in increased grooming behavior (PMID 28017790)
